Reaction catalysed:
- Hydrolysis of (1->6)-alpha-D-glucosidic branch linkages in glycogen phosphorylase limit dextrin

Swiss-Prot proteins (6 in 6 organisms):
- Canis lupus familiaris (Dog) (Canis familiaris): AGL (Q2PQH8)
- Equus caballus (Horse): AGL (A8BQB4)
- Homo sapiens (Human): AGL (P35573)
- Oryctolagus cuniculus (Rabbit): AGL (P35574)
- Saccharomyces cerevisiae (strain ATCC 204508 / S288c) (Baker's yeast): GDB1 (Q06625)
- Trichomonas vaginalis (strain ATCC PRA-98 / G3): TVAG_330630 (A2F4M9)

This is EC 3.2.1.33, amylo-alpha-1,6-glucosidase.
Other names: amylo-1,6-glucosidase; dextrin 6-alpha-D-glucosidase
Class: Hydrolases (EC 3.-.-.-) > Glycosylases (EC 3.2.-.-) > Glycosidases, i.e. enzymes hydrolyzing O- and S-glycosyl compounds (EC 3.2.1.-)
Comments:
- This enzyme hydrolyzes an unsubstituted glucose unit linked by an alpha(1->6) bond to an alpha(1->4) glucose chain.
- The enzyme activity found in mammals and Saccharomyces cerevisiae is in a polypeptide chain containing two active centers.
- The other activity is similar to that of EC 2.4.1.25, which acts on the glycogen phosphorylase limit dextrin chains to expose the single glucose residues, which the 6-alpha-glucosidase activity can then hydrolyze.
- Together, these two activities constitute the glycogen debranching system.
